# Achromobactin biosynthesis, serine + citrate => achromobactin
KEGG module M01058
Class: Pathway modules > Biosynthesis of other secondary metabolites > Biosynthesis of other bacterial compounds

[Reaction steps]
Step 1: L-Serine + Citrate => O-Citrylserine. Citrate + L-Serine + ATP <=> O-Citrylserine + Diphosphate + AMP (R13576).
Step 2: O-Citrylserine => N-Citryl-ethanolamine. O-Citrylserine <=> N-Citryl-ethanolamine + CO2 (R13577); catalysed by putative citryl serine decarboxylase (acsE, pvsE, K28705).
Step 3: N-Citryl-ethanolamine => Diaminobutyryl-citryl-ethanolamine. N-Citryl-ethanolamine + ATP + L-2,4-Diaminobutanoate <=> Diaminobutyryl-citryl-ethanolamine + Diphosphate + AMP (R13578); catalysed by 2-[(L-alanin-3-ylcarbamoyl)methyl]-3-(2-aminoethylcarbamoyl)-2-hydroxypropanoate/diaminobutyryl-citryl-ethanolamine synthase (sbnF, acsC, K23374).
Step 4: Diaminobutyryl-citryl-ethanolamine => alpha-Ketoglutaryl-diaminobutyryl-citryl-ethanolamine. Diaminobutyryl-citryl-ethanolamine + 2-Oxoglutarate + ATP <=> alpha-Ketoglutaryl-diaminobutyryl-citryl-ethanolamine + Diphosphate + AMP (R13579); catalysed by staphyloferrin B/achromobactin synthase (sbnC, acsA, K23375).
Step 5: alpha-Ketoglutaryl-diaminobutyryl-citryl-ethanolamine => Achromobactin. alpha-Ketoglutaryl-diaminobutyryl-citryl-ethanolamine + 2-Oxoglutarate + ATP <=> Achromobactin + Diphosphate + AMP (R13580); catalysed by staphyloferrin B/achromobactin synthase (sbnC, acsA, K23375).
Step 6: From the product of step 3: Diaminobutyryl-citryl-ethanolamine => Diaminobutyryl-citryl-ethanolamino-alpha-ketoglutarate. Diaminobutyryl-citryl-ethanolamine + 2-Oxoglutarate + ATP <=> Diaminobutyryl-citryl-ethanolamino-alpha-ketoglutarate + Diphosphate + AMP (R13581); catalysed by staphyloferrin B/achromobactin synthase (sbnC, acsA, K23375).
Step 7: Diaminobutyryl-citryl-ethanolamino-alpha-ketoglutarate => Achromobactin. Diaminobutyryl-citryl-ethanolamino-alpha-ketoglutarate + 2-Oxoglutarate + ATP <=> Achromobactin + Diphosphate + AMP (R13582); catalysed by staphyloferrin B/achromobactin synthase (sbnC, acsA, K23375).

[Required orthologs, block by block]
Step 1: O-citrylserine synthase (acsD, pvsD, K28704)
Step 2: putative citryl serine decarboxylase (acsE, pvsE, K28705)
Step 3: 2-[(L-alanin-3-ylcarbamoyl)methyl]-3-(2-aminoethylcarbamoyl)-2-hydroxypropanoate/diaminobutyryl-citryl-ethanolamine synthase (sbnF, acsC, K23374)
Step 4: staphyloferrin B/achromobactin synthase (sbnC, acsA, K23375)

[Logical definition]
K28704 K28705 K23374 K23375

[Organisms with the complete set]
53 genomes: Bacteria 53
Including Dickeya dadantii 3937, Dickeya chrysanthemi, Dickeya parazeae, Dickeya zeae, Dickeya solani IPO 2222, Dickeya fangzhongdai ND14b

[Pathways]
Biosynthesis of various siderophores (map00975)
Metabolic pathways (map01100)
Biosynthesis of secondary metabolites (map01110)

[References]
Berti AD and Thomas MG. Analysis of achromobactin biosynthesis by Pseudomonas syringae pv. syringae  B728a. J Bacteriol 191:4594-604 (2009) doi:10.1128/JB.00457-09
